Rnf19b (ring finger protein 19B)
Mus musculus, UbiBrowser, known E3 ligase substrates

E3 family: RING

Substrates (1):
- Uckl1 (uridine-cytidine kinase 1-like 1): PMID 22199232
